fluconazole (cpd39876) in ModelSEED biochemistry

formula C13H12F2N6O, charge 0; SMILES OC(Cn1cncn1)(Cn1cncn1)c1ccc(F)cc1F; InChIKey RFHAOTPXVQNOHP-UHFFFAOYSA-N

Synonyms: 2,4-difluoro-alpha,alpha-bis(1H-1,2,4-triazol-1-ylmethyl)benzyl alcohol; 2-(2,4-DIFLUOROPHENYL)-1,3-DI(1H-1,2,4-TRIAZOL-1-YL)PROPAN-2-OL; 2-(2,4-difluorophenyl)-1,3-bis-(1H-1,2,4-triazol-1-yl)propan-2-ol; Biozole; Diflucan; Elazor; Triflucan; fluconazol

MetaCyc CPD-22387; ChEBI 46081

Formed in:
- H2O [inside] + ATP [inside] + fluconazole [inside] => ADP [inside] + Phosphate [inside] + H+ [inside] + fluconazole [outside] (rxn55152)